# Balapiravir hydrochloride (USAN)
KEGG drug D09583

[Properties]
- Formula: C21H30N6O8. HCl
- Exact mass: 530.1892
- Mol weight: 530.96

[Efficacy]
- Antiviral

[Targets]
- HCV NS5B polymerase
- Dengue virus RNA-dependent RNA polymerase

[Pathways of the targets]
- Viral genome structure (ko03230)
- Viral replication (ko03240)
- Hepatitis C (ko05160)

[Classification]
- Antimicrobials > Antivirals > Genome replication inhibitor > HCV NS5A/NS5B inhibitor

[Comment]
- Treatment of Dengue virus infection
- Chemical structure group: DG03150

[Cross-references]
- CAS: 690270-65-6
- PubChem: 124490323
- LigandBox: D09583
